Defective SLC5A1 causes congenital glucose/galactose malabsorption (GGM)

Organism: Homo sapiens
Source: Reactome R-HSA-5656364

Part of: SLC transporter disorders

Sodium/glucose cotransporter 1 (SLC5A1 aka SGLT1) actively and reversibly transports glucose (Glc) into cells by Na+ cotransport with a Na+ to glucose coupling ratio of 2:1. SLC5A1 is mainly expressed in the microvilli of intestine and kidney and responsible for the absorption of sugars. Overexpressed SLC5A1 has been found in various cancers, possibly playing a role in preventing autophagic cell death by maintaining intracellular glucose levels. Defects in SLC5A1 can cause congenital glucose/galactose malabsorption (GGM; MIM:606824), an autosomal recessive disorder manifesting itself in newborns characterised by severe, life-threatening diarrhea which is usually fatal unless glucose and galactose are removed from the diet (Wright et al. 2002, Bergeron et al. 2008, Wright et al. 2007, Wright 2013).
Evidence (PubMed): 23506865, 12139397, 17222166, 18415698

Steps:

Reaction 1: Defective SLC5A1 does not cotransport Glc and Na+
Sodium/glucose cotransporter 1 (SLC5A1 aka SGLT1) actively and reversibly transports glucose (Glc) into cells by Na+ cotransport with a Na+ to glucose coupling ratio of 2:1. SLC5A1 is mainly expressed in the microvilli of intestine and kidney and responsible for the absorption of sugars. Overexpressed SLC5A1 has been found in various cancers, possibly playing a role in preventing autophagic cell death by maintaining intracellular glucose levels. Defects in SLC5A1 can cause congenital glucose/galactose malabsorption (GGM; MIM:606824), an autosomal recessive disorder manifesting itself in newborns characterised by severe, life-threatening diarrhea which is usually fatal unless glucose and galactose are removed from the diet. Mutations that cause GGM include D28N, D28G, Y191*, R379*, R135W, G100V and Q457R (Turk et al. 1994, Wright et al. 2002).
Failed reaction: it does not take place, and no products form. Normal inputs: Na+ + Glc
Compartment: extracellular region
Defective catalyst: SLC5A1 mutants [plasma membrane], lacking its normal D-glucose:sodium symporter activity
Where:
  Glc = D-glucopyranose
  SLC5A1 mutants = any of SLC5A1 D28G, SLC5A1 D28N, SLC5A1 G100V, SLC5A1 Q457R, SLC5A1 R135W, SLC5A1 R379*, SLC5A1 Y191*
Evidence (PubMed): 8195156, 12139397

Genes (1): SLC5A1